4-hydroxyphenylacetate degradation in Shigella boydii serotype 18 (strain CDC 3083-94 / BS512)

Class: Aromatic compound metabolism

Sub-pathway: pyruvate and succinate semialdehyde from 4-hydroxyphenylacetate
Step 7 of 7: 4-hydroxy-2-oxo-heptane-1,7-dioate aldolase, gene hpcH (SbBS512_E4885), UniProt B2TZN1, EC 4.1.2.52
  4-hydroxy-2-oxoheptanedioate = succinate semialdehyde + pyruvate [RHEA:25788]
  Cofactors: a divalent metal cation
  Function: Catalyzes the reversible retro-aldol cleavage of 4-hydroxy-2-ketoheptane-1,7-dioate (HKHD) to pyruvate and succinic semialdehyde.
  Evidence for the pathway: by sequence model
